Olfr598 (MGI:MGI:3030432)
Organism: Mus musculus
Type: Gene Ontology causal activity model

Annotated activities:
- Or52ab7 acts causally upstream of or within G protein-coupled receptor signaling pathway [sequence alignment: PMID 14611657]
- Or52ab7 acts causally upstream of or within sensory perception of smell [sequence alignment: PMID 14611657]
- Or52ab7 has olfactory receptor activity [sequence alignment: PMID 14611657]
Other statements:
- Or52ab7 (located in membrane) [sequence alignment: PMID 14611657]